# The Endoplasmic Reticulum Fusion GTPase, Atlastin (Atlastin) Family (TC 1.N.5)

Transporter Classification Database family. Class 1: Channels/Pores; subclass 1.N: . 7 transport systems.

1.N.5.1.1  Atlastin 1, ALT1, of 558 aas and 2 closely packed C-terminal TMSs (McNew et al. 2013).
Example: Atlastin 1 of Homo sapiens
Protein: ATL1 (Q8WXF7) - Atlastin-1 - Homo sapiens (Human) - 2 TMS - Endoplasmic reticulum membrane / Multi-pass membrane protein
Structures: 3Q5D, 3Q5E, 3QNU, 3QOF, 4IDN, 4IDO, 4IDP, 4IDQ, 6B9D, 6B9E, 6B9F, 6B9G

1.N.5.1.2  Atlastin of 541 aas and 2 TMSs near the C-terminus of the protein. It is a GTPase, tethering membranes through formation of trans-homooligomers and mediating homotypic fusion of endoplasmic reticulum membranes (Orso et al. 2009). It functions in endoplasmic reticulum tubular network biogenesis and may also regulate microtubule polymerization and Golgi biogenesis. It is required for dopaminergic neurons survival and the growth of muscles and synapses at neuromuscular junctions (Lee et al. 2009).
Example: Alastin of Drosophila melanogaster (Fruit fly)
Protein: atl (Q9VC57) - Atlastin - Drosophila melanogaster (Fruit fly) - 2 TMS - Endoplasmic reticulum membrane / Multi-pass membrane protein
Structures: 3X1D

1.N.5.1.3  Atlastin of 968 aas and 1 or 2 TMSs, possibly one N-terminal TMS and one C-terminal TMS.
Example: Atlastine of Blastocystis sp.
Protein: XP_014525060 - XP_014525060.1 atlastin - Blastocystis sp. subtype 4

1.N.5.1.4  Atlastin-1-like isoform X2 of 270 aas and 2 TMSs, one at residue 140 and one at residue 180.
Example: ATL1 of Varroa jacobsoni
Protein: XP_022692159.1 - atlastin-1-like isoform X2 - Varroa jacobsoni - 2 TMS

1.N.5.1.5  Atlastin homologue of 602 aas and 1 putative N-terminal TMS and 3 C-terminal TMSs.
Example: Putative Atlastin of Arabidopsis thaliana
Protein: OAP09968 - OAP09968.1 hypothetical protein AXX17_AT2G35750 - Arabidopsis thaliana - 4 TMS

1.N.5.1.6  Sey1 of 776 aas and 2 C-terminal TMSs, possibly with 1 or 2 N-terminal TMS(s). It cooperates with the reticulon proteins RTN1 and RTN2 (see TC family 8.A.102) and the tubule-shaping DP1 family protein YOP1 to generate and maintain the structure of the tubular endoplasmic reticulum network. Has GTPase activity, which is required for its function in ER membrane fusion and reorganization (Hu et al. 2009; Hu and Rapoport 2016). Ergosterol interacts with Sey1p to promote atlastin-mediated endoplasmic reticulum membrane fusion (Lee et al. 2019).
Example: Sey1 of Saccharomyces cerevisiae (Baker's yeast)
Protein: SEY1 (Q99287) - Protein SEY1 - Saccharomyces cerevisiae (strain ATCC 204508 / S288c) (Baker's yeast) - 1 TMS - Endoplasmic reticulum membrane / Multi-pass membrane protein

1.N.5.1.7  Atlastin-3, ATL3, of 541 aas and 3 TMSs, 2 near the C-terminus, and possibly 1 near the N-terminus. It is a reticulophagy receptor (Yang and Klionsky 2020).
Example: ATL3 of Homo sapiens
Protein: ATL3 (Q6DD88) - Atlastin-3 - Homo sapiens (Human) - 3 TMS - Endoplasmic reticulum membrane / Multi-pass membrane protein